Possible Homo sapiens genes, matched automatically to the figure's text: SMAD3, SMAD2, SMAD4

Caption: Schematic of the TGFβ signaling pathway. (RI-TGFβRI; RII-TGFβRII).
Paper: Epigenetic Targeting of Transforming Growth Factor β Receptor II and Implications for Cancer Therapy. Sanjib Chowdhury, et al. Mol Cell Pharmacol. ;1(1):57-70. PMC2857646, F1
Pathway figure: Schematic of the TGFB signaling pathway
